Organism: Homo sapiens
Assembly: Heterohexamer

Components:
zinc(2+) (CHEBI:29105), 1 copy
GET1 (Guided entry of tail-anchored proteins factor 1, UniProt O00258), 2 copies
GET3 (ATPase GET3, UniProt O43681), 2 copies
CAMLG (Guided entry of tail-anchored proteins factor CAMLG, UniProt P49069), 2 copies

EC: 3.6
Reactome: R-HSA-9609912
PDB structures: 6so5
EMDB maps: EMD-10266
hu.MAP: huMAP3_03732.1
Evidence: physical interaction evidence used in manual assertion (ECO:0000353); intact:EBI-15941383
References: PMID 24392163, PMID 23041287, PMID 17382883, PMID 32910895

Complex: GET complex
Complex Portal accession: CPX-6464
Also called: WRB-CAMLG-ASNA1 complex; GET insertase complex; Golgi to ER Traffic complex

Required for the post-translational delivery of tail-anchored (TA) proteins to the endoplasmic reticulum. GET1 and CAMLG (GET2) act as a membrane receptor for soluble GET3, which recognizes and selectively binds the transmembrane domain of TA proteins in the cytosol, delivered to it by the BAT3 transmembrane domain recognition complex (CPX-132).

Properties: In the cytoplasm, the TA protein interacts with the closed ADP-bound form of the GET3 dimer, which encloses the substrate transmembrane domain within a hydrophobic groove. GET3 then first binds to the flexible cytoplasmic domain of CAMLG from a pair of GET1/CAMLG heterodimers, and subsequently to the GET1-cytoplasmic domains which drives the formation of a GET1/CAMLG membrane heterotetramer stabilized by phosphatidylinositol binding at the heterotetramer interface. Binding to GET1/CAMLG stabilizes the open form of the GET3 dimer, leading to nucleotide release and disruption of the substrate binding site. A short CAMLG cytoplasmic alpha helix guides the substrate transmembrane domain towards the bilayer, interactions between the substrate C-terminus and the hydrophilic groove of GET1 then enables insertion into the membrane.

Gene Ontology: endoplasmic reticulum membrane (GO:0005789); membrane insertase activity (GO:0032977); GET complex (GO:0043529); protein insertion into ER membrane (GO:0045048); ATP binding (GO:0005524); ATPase activity (GO:0016887)